MNXR187802: L-arginine--[L-arginyl-carrier protein] ligase

Reaction: diphosphate + L-arginyl-AMP = H(+) + ATP + L-arginine
Mass and charge balanced.
Compounds:
- diphosphate (MNXM11; chebi:33019), HO7P2, charge -3, SMILES [H]OP(=O)([O-])OP(=O)([O-])[O-]
- L-arginyl-AMP (MNXM747805; chebi:144944), C16H27N9O8P, charge 1, SMILES NC(=[NH2+])NCCC[C@H]([NH3+])C(=O)OP(=O)([O-])OC[C@H]1O[C@@H](N2C=NC3=C2N=CN=C3N)[C@H](O)[C@@H]1O
- H(+) (MNXM1; mnx:PROTON), H, charge 1, SMILES [H+]
- ATP (MNXM3; chebi:30616), C10H12N5O13P3, charge -4, SMILES NC1=NC=NC2=C1N=CN2[C@@H]1O[C@H](COP(=O)([O-])OP(=O)([O-])OP(=O)([O-])[O-])[C@@H](O)[C@H]1O
- L-arginine (MNXM739527; chebi:32682), C6H15N4O2, charge 1, SMILES NC(=[NH2+])NCCC[C@H]([NH3+])C(=O)[O-]
EC numbers: 6.2.1.63 (L-arginine--[L-arginyl-carrier protein] ligase)

The same reaction in each source database:
- KEGG R12572: ATP + L-Arginine <=> Diphosphate + (L-Arginyl)adenylate
- MetaCyc RXN-19498: L-arginine + ATP + H+ => (L-arginyl)adenylate + diphosphate
- Rhea 62496: L-arginine + ATP + H(+) = L-arginyl-AMP + diphosphate
- ModelSEED rxn48081: ATP + L-Arginine = PPi + (L-arginyl)adenylate
